Possible Homo sapiens genes, matched automatically to the figure's text: TGFB1, SMAD2, SMAD4, MYOCD, SRF

Caption: Model for TGF-β1-mediated signaling to the miR143/145 regulatory region. A classical (SMAD4) and non-classical (p38MAPK) pathway of TGF-β1 signaling converge at a novel SBE and CArG box, respectively, to induce transcription of miR143/145, which subsequently leads to SMC differentiation marker expression in coordination with SRF/MYOCD. Experimental evidence reported here is depicted with solid lines, whereas hypothetical cross-talk between upstream signaling pathways or transcriptional complexes is indicated with dotted lines.
Paper: Transforming Growth Factor-β1 (TGF-β1) Utilizes Distinct Pathways for the Transcriptional Activation of MicroRNA 143/145 in Human Coronary Artery Smooth Muscle Cells. Xiaochun Long, et al. J Biol Chem. 2011 Aug 26;286(34):30119-30129. PMC3191051, F9
Pathway figure: Model for TGFB1-mediated signaling to the miR143/145 regulatory region
